Pathway figure: TWEAK/Fn14 Signaling
Paper: TWEAK/Fn14 Axis: A Promising Target for the Treatment of Cardiovascular Diseases. Luis M. Blanco-Colio. Front Immunol. 2014;5:3. PMC3895871, F1
Candidate Homo sapiens genes, from OCR of the figure and alias matching: TRAF2, TRAF5, TRAF1, TRAF3, RELB

Caption: TWEAK/Fn14 Signaling. TWEAK/Fn14 binding induces the recruitment of cIAP and TRAF-1, 2, 3, and 5 and leads to activation of different kinases such as mitogen-activated protein kinase kinases (MKK), transforming growth factor β-activated kinase 1 (TAK1), and NF-κB inducing kinase (NIK). TAK1 activates IKKβ and NIK activates IKKα, leading to the activation of canonical or non-canonical NF-κB pathway, respectively. MMK are responsible for the activation of c-Jun N-terminal kinase 1 (JNK1) and p38 MAPK, which activate transcription factor activator protein-1 (AP-1). Increased activation of NF-κB and AP-1 leads to the expression of specific target genes responsible for TWEAK-mediated responses.
